Pathway figure: Metabolic-flux distribution at dilution rates of 0.05 h−1 (A), 0.1 h−1 (B), 0.2 to 0.3 h−1 (C), and 0.4 h−1 (D) in glucose-limited continuous cultures
Paper: Nonlinear Dependency of Intracellular Fluxes on Growth Rate in Miniaturized Continuous Cultures of Escherichia coli . Annik Nanchen, et al. Appl Environ Microbiol. 2006 Feb;72(2):1164-1172. PMC1392909, F6
Text mining of the figure suggests these Homo sapiens genes: RASA1, PER1

Caption: Metabolic-flux distribution at dilution rates of 0.05 h−1 (A), 0.1 h−1 (B), 0.2 to 0.3 h−1 (C), and 0.4 h−1 (D) in glucose-limited continuous cultures. The exact growth rates for the top, middle, and bottom values were as follows: (A) 0.044, 0.048, and 0.056 h−1, respectively; (B) 0.09, 0.09, and 0.11 h−1, respectively; (C) 0.19, 0.29, and 0.31 h−1, respectively; and (D) 0.40 (bottom) and 0.41 h−1 (top). Relative to the glucose uptake rate, assuming Gaussian error propagation, the confidence intervals were less than 40% for the TCA cycle, the glyoxylate shunt, and the lower part of the EMP pathway, while they were below 15% for all other fluxes. Arrowheads indicate the direction of a given flux. CoA, coenzyme A; DHAD, dihydroxyacetone-P; GAP, glyceraldehyde-3-P.
